Pathway figure: CGAS-STING Signalling in Metabolic Diseases: from Signalling Networks to Targeted Intervention
Paper: The Role of cGAS-STING Signalling in Metabolic Diseases: from Signalling Networks to Targeted Intervention. Jiahui Gong, et al. Int J Biol Sci. 2024;20(1):152-174. PMC10750282, F2
Automatic matches of the figure's words to Homo sapiens gene names (unchecked): TLR4, TLR3, TRAF2, CGAS, TBK1, IRF3, PDE3B, CCL2, VCAM1, ICAM1, MMP9, ABCC8, PAX6, MST1, LATS1, GSDMD, ALDH2, VSIG4

Caption: Mechanism underlying STING signalling pathway activation in metabolic diseases. A) The cGAS-STING pathway in adipose tissue mediates obesity. Overnutrition leads to mitochondrial stress (MT stress) and dysfunction, resulting in the release of mtDNA in adipocytes through DsbA-L inhibition. mtDNA is recognized by cGAS and activates the STING-TBK1-IRF3 pathway to produce Type I interferon or activate TBK1-NF-κB pathway, both of which leads to proinflammatory cytokine production. Similarly, LPS activates IRF3 by binding to TLR4 receptors. Activation of TNFR1 receptors by TNF-α and TLR4 receptors by palmitate synergistically increases CCL2/MCP-1 production, leading to macrophage infiltration and inflammation in the context of obesity. IRF3 inhibition of GLUT4 expression in adipocytes leads to insulin resistance. However, STING activation of TBK1/IKKε suppresses cAMP-PKA signalling by inhibiting PDE3B/4 expression, reducing thermogenesis, and ultimately attenuating obesity. B) The cGAS-STING pathway in the liver mediates NAFLD/NASH/ALD. MCD/HFD/free fatty acids (FFAs) and LPS cause MT stress and the release of mtDNA. The activation of mtDNA in hepatocytes/hepatic stellate cells is similar to that in adipocytes; it leads to increased inflammation, lipid accumulation and liver fibrosis through the production of proinflammatory cytokines. Transport of cGAMP from hepatocytes to immune cells via CX32 causes the spread of inflammatory effects. Alcohol-induced ER stress or activation of LPS/TLR4 signalling can activate the cGAS-STING-IRF3 pathway, resulting in apoptosis. However, IRF3 represses Scd1 transcription in response to poly (I:C)/TLR3/TRIF signalling, leading to the inhibition of adipogenesis. C) The cGAS-STING pathway in islet tissue mediates glucose homeostasis. Both HFD-induced mtDNA release and palmitic or PA-induced DNA leakage can activate the cGAS-STING pathway, which induces the production of Type I interferons and proinflammatory cytokines, causing inflammation, insulin resistance and lipotoxicity in islets. Additionally, a decrease in the number of Vsig4+ macrophages lead to the increased entry of mEVs into cells, thereby inducing the release of DNA, which activates the cGAS-STING-TBK1 pathway. However, IRF3 upregulates the expression of the transcription factor Pax6 to promote the expression of the target genes Glut2 and Abcc8, resulting in GSIS and thus maintaining glucose homeostasis. D) The cGAS-STING pathway in cardiovascular tissue mediates CVD. HFD-/PA-induced increases in MT stress and reduced mitochondrial ALDH2 activity mediated by decreased melatonin levels lead to impaired mitochondrial function, causing the release of mtDNA. Activation of Caspase-11-induced GSDMD activation by LPS, leading to the release of mtDNA from damaged mitochondria. Subsequently, mtDNA activates the STING-IRF3 pathway, promoting macrophage infiltration and cardiac fibrosis. DNA fragmentation in SMCs drives DNA transfer to macrophages and promotes the expression of MMP-9, which contributes to extracellular matrix formation. Activated IRF3 enters the nucleus and induces the expression of MST1, which promotes YAP phosphorylation and suppresses the transcription of the cyclin D gene, leading to inhibition of endothelial cell angiogenesis. It also enhances the expression of ICAM-1 and VCAM-1, thereby increasing the inflammatory response and promoting SMC proliferation, thereby exerting a proatherogenic effect.
